Pathway figure: Schematic diagram of EGCG anti-tumor mechanisms based on reverse docking
Paper: In Silico Investigation of the Anti-Tumor Mechanisms of Epigallocatechin-3-Gallate. Wang Wang, et al. Molecules. 2019 Apr;24(7):1445. PMC6480119, F9
Possible Homo sapiens genes, matched automatically to the figure's text: IRAK4, IRAK2, IRAK1, TNF, WEE1, CDK7, MAP2K4, KRAS, CDK2, ABL1, MAP3K5, NTRK2, NTRK1, APAF1, IKBKB, AKT1, PIM1, PARP3, SYK, BCR, PLK2, PLK3, PRKCQ, NOS2, BUB1, JAK3, AKT2

Caption: The schematic diagram of EGCG anti-tumor mechanisms based on reverse docking. The black solid arrows, dashed arrows and T-shaped lines represent the activation, indirect effect and inhibition, respectively. The circles, white rectangles and yellow rectangles represent the small molecules, unidentified proteins and identified proteins based on the result of top 40 target proteins through reverse docking. The red word represent the signaling pathway from KEGG terms.
